Pathway: Nitrogen metabolism
Organism: Mycobacterium ulcerans (strain Agy99)

Class: Nitrogen metabolism

Member: Peroxynitrite isomerase 1, gene MUL_0429, UniProt A0PLC0, EC 5.99.-.-
  peroxynitrite => nitrate [RHEA:63116]
  Cofactors: heme b
  Evidence for the pathway: by sequence model
Member: Peroxynitrite isomerase 2, gene MUL_3360, UniProt A0PT73, EC 5.99.-.-
  peroxynitrite => nitrate [RHEA:63116]
  Cofactors: heme b
  Function: Heme-binding protein able to scavenge peroxynitrite and to protect free L-tyrosine against peroxynitrite-mediated nitration, by acting as a peroxynitrite isomerase that converts peroxynitrite to nitrate. Therefore, this protein likely plays a role in peroxynitrite sensing and in the detoxification of reactive nitrogen and oxygen species (RNS and ROS, respectively). Is able to bind nitric oxide (NO) in vitro, but may act as a sensor of peroxynitrite levels in vivo.
  Evidence for the pathway: by sequence model
